A KEGG ortholog group

[Functional classification]
- KEGG Orthology (KO) > Brite Hierarchies > Protein families: signaling and cellular processes > Viral proteins
- Viral proteins > dsDNA viruses > Human cytomegalovirus (Human herpesvirus 5)

The ortholog described above: HCMV immunoevasion protein
KEGG ortholog K21043
Symbol: UL16

[References]
- Dunn C et al. Human cytomegalovirus glycoprotein UL16 causes intracellular sequestration of NKG2D ligands, protecting against natural killer cell cytotoxicity. J Exp Med 197:1427-39 (2003) doi:10.1084/jem.20022059
